Organism: Escherichia coli (strain K12 / DH10B)

Member: Ethanolamine ammonia-lyase small subunit, gene eutC (ECDH10B_2605), UniProt B1XAB1, EC 4.3.1.7
  ethanolamine = acetaldehyde + NH4(+) [RHEA:15313]
  Cofactors: adenosylcob(III)alamin
  Location: Bacterial microcompartment
  Evidence for the pathway: by sequence model

Pathway: ethanolamine degradation (amine and polyamine degradation) in Escherichia coli (strain K12 / DH10B).
